MVD (mevalonate (diphospho) decarboxylase)
Signalling relations curated in SPIKE. Organism: Homo sapiens.

Interacts with: GNB5 (IP) [PMID 16169070]; EEF1G (IP) [PMID 16169070]; EIF4EBP1 (IP) [PMID 16169070]